heme biosynthesis from uroporphyrinogen-III I
Source: HumanCyc, through Pathway Commons. Organism: Homo sapiens.
Genes (4): CPOX, FECH, PPOX, UROD
Small molecules (8): HEME; acifluorfen; coproporphyrinogen III(4-); hydrogen peroxide; iron(2+); protoporphyrin(2-); protoporphyrinogen(2-); uroporphyrinogen III(8-)
Pathway Commons derived these pairs by rule from the database's reactions. Any PMIDs belong to those reactions, and may not test the pair.

Network:
- acifluorfen affects PPOX [PMID 7697001, 8771201].
- CPOX catalyses a step that precedes the step catalysed by PPOX [PMID 666752, 8159699, 8771201, 16176984, 16258391, 23467411].
- PPOX catalyses a step that precedes the step catalysed by FECH [PMID 8276824, 8771201].
- UROD catalyses a step that precedes the step catalysed by CPOX [PMID 3015909, 8159699, 8407975, 14633982].
- Each of iron(2+), protoporphyrin(2-) is consumed under control of FECH [PMID 3327432, 8276824, 11175906].
- protoporphyrinogen(2-) is consumed under control of PPOX [PMID 8771201, 23467411].
- uroporphyrinogen III(8-) is consumed under control of UROD [PMID 3015909, 6822570, 8644733, 9564029, 14633982].
- coproporphyrinogen III(4-) is consumed under control of CPOX [PMID 666752, 8159699, 8407975, 16176984, 16258391].
- Each of iron(2+), protoporphyrin(2-) is used to produce HEME.
- protoporphyrinogen(2-) is used to produce hydrogen peroxide, protoporphyrin(2-) [PMID 8771201, 23467411].
- uroporphyrinogen III(8-) is used to produce coproporphyrinogen III(4-) [PMID 3015909, 6822570, 8644733, 9564029].
- coproporphyrinogen III(4-) is used to produce protoporphyrinogen(2-) [PMID 666752, 8159699, 8407975, 16176984, 16258391].
- CPOX controls production of protoporphyrinogen(2-) [PMID 666752, 8159699, 8407975, 16176984, 16258391].
- FECH controls production of HEME [PMID 8276824].
- PPOX controls production of hydrogen peroxide, protoporphyrin(2-) [PMID 8771201, 23467411].
- UROD controls production of coproporphyrinogen III(4-) [PMID 3015909, 6822570, 8644733, 9564029, 14633982].
- iron(2+) reacts with protoporphyrin(2-) [PMID 3327432, 11175906].